Pathway: CTP biosynthesis via de novo pathway
Organism: Danio rerio (Zebrafish) (Brachydanio rerio)

Class: Pyrimidine metabolism

Sub-pathway: CTP from UDP
Step 2 of 2: CTP synthase 1, gene ctps1, UniProt Q6PEI7, EC 6.3.4.2, 3.5.1.-
  UTP + L-glutamine + ATP + H2O => CTP + L-glutamate + ADP + phosphate + 2 H(+) [RHEA:26426]
  L-glutamine + H2O => L-glutamate + NH4(+) [RHEA:15889]
  UTP + NH4(+) + ATP => CTP + ADP + phosphate + 2 H(+) [RHEA:16597]
  L-asparaginyl-[protein] + H2O => L-aspartyl-[protein] + NH4(+) [RHEA:57416]
  Regulation: GTP is an allosteric activator. In contrast to CTPS2, only weakly inhibited by CTP; CTP synthase activity at higher CTP concentrations is consistent with its critical role in expanding nucleotide pools in proliferating cells. Specifically inhibited by small compound R80.
  Location: Cytoplasm, cytosol. Nucleus. Chromosome
  Function: Cytidine triphosphate synthase involved in the de novo synthesis of CTP, a precursor of DNA, RNA and phospholipids. Catalyzes the ATP-dependent amination of UTP to CTP with either L-glutamine or ammonia as a source of nitrogen. CTPS1 CTP synthase activity plays a crucial role in the proliferation of activated lymphocytes and immunity; additional CTP being required to meet increased demand for DNA, RNA and lipid membrane biosynthesis in proliferating lymphocytes. In addition to CTP synthase activity, also acts as a protein deamidase that catalyzes the side chain deamidation of specific asparagine residues of proteins to aspartate (By similarity). Acts as a negative regulator of innate immunity by mediating deamidation of IRF3, preventing IRF3 from binding DNA (By similarity). Facilitates chromatin relaxation in response to DNA damage by mediating deamidation of 'Asn-76' and 'Asn-77' of histone H1, thereby promoting subsequent acetylation of histone H1 at 'Lys-75' (H1K75ac), increasing chromatin accessibility to facilitate the recruitment of DNA repair proteins (By similarity).
  Evidence for the pathway: by similarity
